RHEA:50960: tRNA(Thr) (cytosine(32)-N(3))-methyltransferase

Enzyme classification: EC 2.1.1.268, tRNA(Thr) (cytosine(32)-N(3))-methyltransferase
Equation: cytidine(32) in tRNA(Thr) + S-adenosyl-L-methionine = N(3)-methylcytidine(32) in tRNA(Thr) + S-adenosyl-L-homocysteine + H(+)
Left side:
- cytidine(32) in tRNA(Thr): GENERIC:12852; reactive part CMP residue (CHEBI:82748, position 32)
- S-adenosyl-L-methionine [S-adenosyl-L-methionine zwitterion]: CHEBI:59789; formula C15H23N6O5S, charge 1; SMILES C[S+](CC[C@H]([NH3+])C(=O)[O-])C[C@H]1O[C@@H](n2cnc3c(N)ncnc32)[C@H](O)[C@@H]1O
Right side:
- N(3)-methylcytidine(32) in tRNA(Thr): GENERIC:12850; reactive part N(3)-methylcytidine 5'-phosphate residue (CHEBI:74894, position 32)
- S-adenosyl-L-homocysteine [S-adenosyl-L-homocysteine zwitterion]: CHEBI:57856; formula C14H20N6O5S, charge 0; SMILES Nc1ncnc2c1ncn2[C@@H]1O[C@H](CSCC[C@H]([NH3+])C(=O)[O-])[C@@H](O)[C@H]1O
- H(+) [hydron]: CHEBI:15378; formula H, charge 1; SMILES [H+]
Reaction SMILES (left to right): *O[C@H]1[C@@H](O)[C@H](N2C=CC(N)=NC2=O)O[C@@H]1COP(*)(=O)[O-].C[S+](CC[C@H]([NH3+])C(=O)[O-])C[C@H]1O[C@@H](N2C=NC3=C2N=CN=C3N)[C@H](O)[C@@H]1O>>*O[C@H]1[C@@H](O)[C@H](N2C=CC(=N)N(C)C2=O)O[C@@H]1COP(*)(=O)[O-].NC1=NC=NC2=C1N=CN2[C@@H]1O[C@H](CSCC[C@H]([NH3+])C(=O)[O-])[C@@H](O)[C@H]1O.[H+]
Status: approved, chemically balanced.
Gene Ontology function: GO:0052735 tRNA (cytidine-N3)-methyltransferase activity
Cross-references: MetaCyc RXN-13998
Specific form of: a cytidine in tRNA + S-adenosyl-L-methionine = an N(3)-methylcytidine in tRNA + S-adenosyl-L-homocysteine + H(+) (RHEA:60908)

Enzymes curated in Swiss-Prot (11 proteins, 8 organisms):
- Homo sapiens (Human): METTL2B, tRNA N(3)-cytidine methyltransferase METTL2B (Q6P1Q9; physiological direction left-to-right; curator inference; PMID:28655767); METTL2A, tRNA N(3)-cytidine methyltransferase METTL2A (Q96IZ6; physiological direction left-to-right; experimental; PMID:34268557, PMID:28655767); METTL8, tRNA N(3)-cytidine methyltransferase METTL8, mitochondrial (Q9H825; physiological direction left-to-right; experimental; PMID:34774131, PMID:35017528)
- Saccharomyces cerevisiae (strain ATCC 204508 / S288c) (Baker's yeast): ABP140, tRNA(Thr) (cytosine(32)-N(3))-methyltransferase (Q08641; experimental; PMID:21518804, PMID:21518805, PMID:28003514)
- Bos taurus (Bovine): METTL2, tRNA N(3)-cytidine methyltransferase METTL2 (Q0P5B2; physiological direction left-to-right; by similarity)
- Danio rerio (Zebrafish) (Brachydanio rerio): mettl2a, tRNA N(3)-cytidine methyltransferase METTL2 (A8KBL7; physiological direction left-to-right; by similarity)
- Gallus gallus (Chicken): METTL2, tRNA N(3)-cytidine methyltransferase METTL2 (Q5ZHP8; physiological direction left-to-right; by similarity)
- Mus musculus (Mouse): Mettl8, tRNA N(3)-cytidine methyltransferase METTL8, mitochondrial (A2AUU0; physiological direction left-to-right; by similarity); Mettl2, tRNA N(3)-cytidine methyltransferase METTL2 (Q8BMK1; physiological direction left-to-right; curator inference; PMID:28655767)
- Schizosaccharomyces pombe (strain 972 / ATCC 24843) (Fission yeast): trm140, tRNA N(3)-methylcytidine methyltransferase trm140 (Q9P7L6; physiological direction left-to-right; curator inference; PMID:27354703)
- Xenopus tropicalis (Western clawed frog) (Silurana tropicalis): mettl2, tRNA N(3)-cytidine methyltransferase METTL2 (Q5M8E6; physiological direction left-to-right; by similarity)

Literature: PMID:21518804, PMID:21518805, PMID:28655767
